# NagR regulon

Organism: Lactobacillus helveticus DPC 4571
Source: RegPrecise 3
Regulator type: Transcription factor
Size: 4 genes in 4 operons
Method: comparative genomics reconstruction; positions are relative to the first gene's start codon

Regulated operons:
Operon PF00248
  Sites: TTACTGGTCTAGTCCATTAT at -103 (score 5.3); AAAATGGAATAGACCATTTT at -83 (score 5.6)
  PF00248 (lhv_2076): Oxidoreductase, aldo/keto reductase family
Operon nagR
  Site: AATGCAATCTAGACCAATTT at -35 (score 4.5)
  nagR (lhv_0534): Transcriptional regulator of N-Acetylglucosamine utilization, GntR family
Operon nagB
  Sites: AAAATGGTCTATTCCATTTT at -54 (score 5.6); ATAATGGACTAGACCAGTAA at -34 (score 5.3)
  nagB (lhv_2077): Glucosamine-6-phosphate deaminase (EC 3.5.99.6)
Operon glmS
  Site: AAAATTGATTATACCAATTT at -131 (score 4.9)
  glmS (lhv_0491): Glucosamine--fructose-6-phosphate aminotransferase [isomerizing] (EC 2.6.1.16)

Biological process: N-acetylglucosamine utilization
Effector: N-acetylglucosamine-6-phosphate
Regulator family: GntR/Others
Regulator locus tag: lhv_0534
Regulog: NagR - Lactobacillaceae
